Pathway: 2-deoxy-D-ribose 1-phosphate degradation
Organism: Haloarcula marismortui (strain ATCC 43049 / DSM 3752 / JCM 8966 / VKM B-1809) (Halobacterium marismortui)

Class: Carbohydrate degradation

Sub-pathway: D-glyceraldehyde 3-phosphate and acetaldehyde from 2-deoxy-alpha-D-ribose 1-phosphate
Step 2 of 2: Deoxyribose-phosphate aldolase, gene deoC (rrnAC3429), UniProt Q5UX95, EC 4.1.2.4
  2-deoxy-D-ribose 5-phosphate = D-glyceraldehyde 3-phosphate + acetaldehyde [RHEA:12821]
  Location: Cytoplasm
  Evidence for the pathway: by sequence model
